Pathway: peptidoglycan biosynthesis
Organism: Rickettsia massiliae (strain Mtu5)

Class: Cell wall biogenesis

Member: D-alanine--D-alanine ligase, gene ddl (RMA_0341), UniProt A8F110, EC 6.3.2.4
  2 D-alanine + ATP = D-alanyl-D-alanine + ADP + phosphate + H(+) [RHEA:11224]
  Cofactors: Mg(2+), Mn(2+)
  Location: Cytoplasm
  Function: Cell wall formation.
  Evidence for the pathway: by sequence model
Member: Phospho-N-acetylmuramoyl-pentapeptide-transferase, gene mraY (RMA_0942), UniProt A8F278, EC 2.7.8.13
  UDP-N-acetyl-alpha-D-muramoyl-L-alanyl-gamma-D-glutamyl-meso-2,6-diaminopimeloyl-D-alanyl-D-alanine + di-trans,octa-cis-undecaprenyl phosphate = di-trans,octa-cis-undecaprenyl diphospho-N-acetyl-alpha-D-muramoyl-L-alanyl-D-glutamyl-meso-2,6-diaminopimeloyl-D-alanyl-D-alanine + UMP [RHEA:28386]
  Cofactors: Mg(2+)
  Location: Cell inner membrane; Multi-pass membrane protein
  Function: Catalyzes the initial step of the lipid cycle reactions in the biosynthesis of the cell wall peptidoglycan: transfers peptidoglycan precursor phospho-MurNAc-pentapeptide from UDP-MurNAc-pentapeptide onto the lipid carrier undecaprenyl phosphate, yielding undecaprenyl-pyrophosphoryl-MurNAc-pentapeptide, known as lipid I.
  Evidence for the pathway: by sequence model
Member: UDP-N-acetylglucosamine 1-carboxyvinyltransferase, gene murA (RMA_0916), UniProt A8F259, EC 2.5.1.7
  phosphoenolpyruvate + UDP-N-acetyl-alpha-D-glucosamine = UDP-N-acetyl-3-O-(1-carboxyvinyl)-alpha-D-glucosamine + phosphate [RHEA:18681]
  Location: Cytoplasm
  Evidence for the pathway: by sequence model
Member: UDP-N-acetylenolpyruvoylglucosamine reductase, gene murB (RMA_0340), UniProt A8F109, EC 1.3.1.98
  UDP-N-acetyl-alpha-D-muramate + NADP(+) = UDP-N-acetyl-3-O-(1-carboxyvinyl)-alpha-D-glucosamine + NADPH + H(+) [RHEA:12248]
  Cofactors: FAD
  Location: Cytoplasm
  Evidence for the pathway: by sequence model
Member: UDP-N-acetylmuramate--L-alanine ligase, gene murC (RMA_0339), UniProt A8F108, EC 6.3.2.8
  UDP-N-acetyl-alpha-D-muramate + L-alanine + ATP = UDP-N-acetyl-alpha-D-muramoyl-L-alanine + ADP + phosphate + H(+) [RHEA:23372]
  Location: Cytoplasm
  Evidence for the pathway: by sequence model
Member: UDP-N-acetylglucosamine--N-acetylmuramyl-(pentapeptide) pyrophosphoryl-undecaprenol N-acetylglucosamine transferase, gene murG (RMA_0579), UniProt A8F1I4, EC 2.4.1.227
  di-trans,octa-cis-undecaprenyl diphospho-N-acetyl-alpha-D-muramoyl-L-alanyl-D-glutamyl-meso-2,6-diaminopimeloyl-D-alanyl-D-alanine + UDP-N-acetyl-alpha-D-glucosamine = di-trans,octa-cis-undecaprenyl diphospho-[N-acetyl-alpha-D-glucosaminyl-(1->4)]-N-acetyl-alpha-D-muramoyl-L-alanyl-D-glutamyl-meso-2,6-diaminopimeloyl-D-alanyl-D-alanine + UDP + H(+) [RHEA:31227]
  Location: Cell inner membrane; Peripheral membrane protein; Cytoplasmic side
  Function: Cell wall formation. Catalyzes the transfer of a GlcNAc subunit on undecaprenyl-pyrophosphoryl-MurNAc-pentapeptide (lipid intermediate I) to form undecaprenyl-pyrophosphoryl-MurNAc-(pentapeptide)GlcNAc (lipid intermediate II).
  Evidence for the pathway: by sequence model
